ATP1A3: pathway-derived functional interactions
Reactome functional interaction network. Organism: Homo sapiens.

ATP1A3 is functionally linked, without direction, to [same complex, same reaction] ATP1B1, ATP1B2, ATP1B3, FXYD1, FXYD2, FXYD3, FXYD4, FXYD6, FXYD7.
ATP1A3 is functionally linked, without direction, to [same reaction] ATP1A1, ATP1A2, ATP1A4.